Hao1 (MGI:MGI:96011)
GO-CAM causal activity model. Organism: Mus musculus.

Annotated activities:
- Hao1 has (S)-2-hydroxy-acid oxidase activity [PMID 4818266]